Ptgir (MGI:MGI:99535)
Organism: Mus musculus
Type: Gene Ontology causal activity model

Annotated activities:
- Ptgir acts causally upstream of or within response to lipopolysaccharide [PMID 15834430]